MNXR174682: monosaccharide-transporting ATPase

Reaction: H(+) (MNXM1) [side 1] + ADP (MNXM40333) [side 1] + duvoglustat (MNXM734136) [side 1] + phosphate (MNXM9) [side 1] = ATP (MNXM3) [side 1] + duvoglustat (MNXM734136) [side 2] + H2O (WATER) [side 1]
Mass and charge balanced. Transport between compartments.
Compounds:
- H(+) (MNXM1; mnx:PROTON), H, charge 1, SMILES [H+]
- ADP (MNXM40333; chebi:456216), C10H12N5O10P2, charge -3, SMILES NC1=NC=NC2=C1N=CN2[C@@H]1O[C@H](COP(=O)([O-])OP(=O)([O-])[O-])[C@@H](O)[C@H]1O
- duvoglustat (MNXM734136; chebi:44369), C6H13NO4, charge 0, SMILES OC[C@H]1NC[C@H](O)[C@@H](O)[C@@H]1O
- phosphate (MNXM9; chebi:43474), HO4P, charge -2, SMILES [H]OP(=O)([O-])[O-]
- ATP (MNXM3; chebi:30616), C10H12N5O13P3, charge -4, SMILES NC1=NC=NC2=C1N=CN2[C@@H]1O[C@H](COP(=O)([O-])OP(=O)([O-])OP(=O)([O-])[O-])[C@@H](O)[C@H]1O
- H2O (WATER; mnx:WATER), H2O, charge 0, SMILES [H]O[H]
EC numbers: 3.6.3.17 (Transferred entry: 7.5.2.8)

The same reaction in each source database:
- ModelSEED rxn18358 (monosaccharide-transporting ATPase; 3.6.3.17-RXN.ce.metaexp.1-DEOXYNOJIRIMYCIN_1-DEOXYNOJIRIMYCIN; ATP phosphohydrolase (monosaccharide-importing)): H2O [inside] + ATP [inside] + Deoxynojirimycin [outside] = ADP [inside] + Phosphate [inside] + H+ [inside] + Deoxynojirimycin [inside]
